protein Shroom
KEGG ortholog K18625
Symbol: SHROOM

[Diseases]
  Stocco dos Santos X-linked mental retardation syndrome (H01916)

[Functional classification]
  KEGG Orthology (KO) > Brite Hierarchies > Protein families: signaling and cellular processes > Cytoskeleton proteins
  Cytoskeleton proteins > Eukaryotic cytoskeleton proteins > Actin filaments / Microfilaments > Actin-binding proteins > Others

[Genes in model organisms]
  Homo sapiens (human): SHROOM1, SHROOM2, SHROOM4, SHROOM3
  Mus musculus (house mouse): Shroom2, Shroom4, Shroom3, Shroom1
  Drosophila melanogaster (fruit fly): Shrm
  Rattus norvegicus (rat): Shroom1, Shroom3, Shroom4, Shroom2
  Danio rerio (zebrafish): shroom3, shroom2a, shroom2b, shroom4, shroom1

[References]
  Dietz ML et al. Differential actin-dependent localization modulates the evolutionarily conserved activity of Shroom family proteins. J Biol Chem 281:20542-54 (2006) PMID:16684770
  Hildebrand JD and Soriano P. Shroom, a PDZ domain-containing actin-binding protein, is required for neural tube morphogenesis in mice. Cell 99:485-97 (1999) PMID:10589677
